Compound: (S)-2',6'-Pipecoloxylidide
KEGG compound C16575

Properties
* Formula: C14H20N2O
* Exact mass: 232.1576
* Mol weight: 232.3214

Cross-references
* PubChem: 51090904
* ChEBI: 80578
* NIKKAJI: J958.393I
